monoethylcholine
Cavia porcellus, Comparative Toxicogenomics Database, MeSH C024769

Effects on cell and tissue processes:
- monoethylcholine inhibits the reaction [Soman affects muscle contraction], in Diaphragm (PMID 31830555)
